Reaction: 2-oxopent-4-enoate + NH4(+) + H2O2 = L-allylglycine + O2 + H2O
Mass and charge balanced.

The same reaction in each source database:
- MetaCyc: (2S)-2-amino-4-pentenoate + H2O + dioxygen => 2-oxopent-4-enoate + ammonium + hydrogen peroxide

Names: L-amino-acid oxidase
EC numbers: 1.4.3.2 (L-amino-acid oxidase)
Source identifiers: MetaCyc RXN-22500
MetaNetX MNXR199350
